Cathepsin B-related (lysosomal calpain-like cysteine proteases)
Signalling relations curated in SPIKE. Organism: Homo sapiens.
papain-like cathepsins related to cathepsin B

Family with members: CTSH, CTSL, CTSK, CTSS, CTSC, CTSO, CTSF, CTSW, CTSV, CTSB, CTSZ
Upstream: HSP70 inhibits (-) Cathepsin B-related by physical interaction, acting on CTSZ [Lanneau 2008, PMID 18266962]